GORASP1 (golgi reassembly stacking protein 1, 65kDa)
Signalling relations curated in SPIKE. Organism: Homo sapiens.

Upstream: CASP3 inhibits (-) GORASP1 by proteolytic processing [Lane 2002, PMID 11815631]
Downstream: GORASP1 inhibits (-) Golgi fragmentation [Barr 1997, PMID 9346242]
Interacts with: CASP3 (IP) [PMID 16189514]; HIPK3 (Y2H) [PMID 15231748]; CASP7 (IP) [PMID 16189514]; PRKD2 (Y2H) [PMID 15231748]; PLK1 (IP) [PMID 16189514]; GOLGA2 (IP) [PMID 16189514]; CDK1 (IP) [PMID 16189514]